A compound

Properties:
- Formula: C19H21NO8
- Exact mass: 391.1267
- Mol weight: 391.37

Classification:
- Phytochemical compounds > Alkaloids > Alkaloids derived from tryptophan and anthranilic acid > Quinoline alkaloids

This compound is Glycoperine.
KEGG compound C10686

Cross-references:
- CAS: 55740-45-9
- PubChem: 12869
- KNApSAcK: C00002166
- NIKKAJI: J12.410I
